RHEA:75651: (10R)-hydroperoxy-(8E,12Z,15Z)-octadecatrienoate = 12,13-epoxy-(10R)-hydroxy-(8E,15Z)-octadecadienoate

Left side:
- (10R)-hydroperoxy-(8E,12Z,15Z)-octadecatrienoate [10R-HPOTrE(1−)]: CHEBI:194405; formula C18H29O4, charge -1; SMILES CC/C=C\C/C=C\C[C@H](/C=C/CCCCCCC(=O)[O-])OO
Right side:
- 12,13-epoxy-(10R)-hydroxy-(8E,15Z)-octadecadienoate [12(13)-epoxy-(10R)-hydroxy-(8E,15Z)-octadecadienoate(1−)]: CHEBI:194407; formula C18H29O4, charge -1; SMILES CC/C=C\CC1OC1C[C@@H](O)/C=C/CCCCCCC(=O)[O-]
Reaction SMILES (left to right): CC/C=C\C/C=C\C[C@H](/C=C/CCCCCCC(=O)[O-])OO>>CC/C=C\CC1OC1C[C@@H](O)/C=C/CCCCCCC(=O)[O-]
Status: approved, chemically balanced.

Enzymes curated in Swiss-Prot (1 proteins, 1 organisms):
- Pyricularia oryzae (strain 70-15 / ATCC MYA-4617 / FGSC 8958) (Rice blast fungus) (Magnaporthe oryzae): MGG_10859, Bifunctional dioxygenase (DOX)-epoxy alcohol synthase (EAS) (G4N2X9; physiological direction left-to-right; experimental; PMID:25121983)

Literature: PMID:25121983
